MNXR119967: reaction in the MetaNetX namespace

Reaction: tridecane-3,4-dione + H(+) + NADPH = CAI-1 + NADP(+)
Mass and charge balanced.
EC numbers: 1.1.1

The same reaction in each source database:
- MetaCyc RXN-16242: CAI-1 + NADP+ <= tridecane-3,4-dione + NADPH + H+
- ModelSEED rxn46280: NADP + CAI-1 = NADPH + H+ + DK-CAI-1
